RbsR - Ralstonia
Ralstonia, RegPrecise 3

Biological process: Ribose utilization
Effector: Ribose
Regulator family: LacI
Regulator type: Transcription factor
Regulation mode: repressor
Genomes: Ralstonia solanacearum GMI1000 (5 genes); Ralstonia pickettii 12J (5 genes)
Most common sites: ATACGCAAACGTTTGCGAGC, GTACGCAAACGTTTGCGAAG

Regulated gene orthologs, most conserved first:
- rbsB (Ribose ABC transport system, periplasmic ribose-binding protein RbsB (TC 3.A.1.2.1)): 2 of 2 genomes (RS04260, Rpic_0882)
- rbsA (Ribose ABC transport system, ATP-binding protein RbsA (TC 3.A.1.2.1)): 2 of 2 genomes (RS04262, Rpic_0881)
- rbsC (Ribose ABC transport system, permease protein RbsC (TC 3.A.1.2.1)): 2 of 2 genomes (RS04264, Rpic_0880)
- rbsR (Transcriptional repressor of ribose utilization, LacI family): 2 of 2 genomes (RS04266, Rpic_0879)
- rbsK (Ribokinase (EC 2.7.1.15)): 2 of 2 genomes (RS04269, Rpic_0878)
